Overlap of the present results with Greengard’s neurotransmission integration scheme
Genetic evidence for role of integration of fast and slow neurotransmission in schizophrenia. A Devor, et al. Mol Psychiatry. ;22(6):792-801. PMC5495879, F3

Overlap of the present results with Greengard’s neurotransmission integration scheme. DARPP-32 integrates information via a variety of neurotransmitters (black) and neuroactive drugs (light blue). Only a subset of the identified schizophrenia risk genes is shown. Gene names are color coded according to the categories in : calcium signaling kit (red), ion channels except Ca2+ channels (yellow), ionotropic receptors and associated proteins (cyan), GPCR signaling proteins (green) and DARPP-32 integration pathway (blue). Red arrows indicate inhibition, green arrows indicate stimulation, and yellow arrow represents varied functions of the calcium signaling kit genes. Adapted from Greengard.

Candidate Homo sapiens genes, from OCR of the figure and alias matching: DRD2, SRR, GRID1, ATP2A2, GRIA1, ITPR3, ITPRIP, OPRD1, SCGN, GABBR1, GABBR2, GRM3, CALN1, NRGN, RGS6, NUCB2, CATSPERZ, GABRA2, GNG7, CDK5, TRPC4, TRPM6, PPP2R2A, PPP2R3A, ADCY1, PDE4B, PDE9A, ATP2B2, PPP2R2B, PPP2R3C, NOS1, NOSIP, CHRNA2, CHRNA3, DLG2, CHRNB4, HCN1, KCNB1, KCNG2, KCNV1, CACNA1I, CACNB2, KCNN3, KCNJ3
